Organism: Rhizobium meliloti (strain 1021) (Ensifer meliloti) (Sinorhizobium meliloti)

Member: Glycogen synthase 1, gene glgA1 (R02846), UniProt P58393, EC 2.4.1.21
  [(1->4)-alpha-D-glucosyl](n) + ADP-alpha-D-glucose = [(1->4)-alpha-D-glucosyl](n+1) + ADP + H(+) [RHEA:18189]
Member: Glycogen synthase 2, gene glgA2 (RB1411), UniProt P58394, EC 2.4.1.21
  [(1->4)-alpha-D-glucosyl](n) + ADP-alpha-D-glucose = [(1->4)-alpha-D-glucosyl](n+1) + ADP + H(+) [RHEA:18189]
  Function: Synthesizes alpha-1,4-glucan chains using ADP-glucose.
Member: 1,4-alpha-glucan branching enzyme GlgB, gene glgB (R02844), UniProt Q92M14, EC 2.4.1.18
  Transfers a segment of a (1->4)-alpha-D-glucan chain to a primary hydroxy group in a similar glucan chain.
  Evidence for the pathway: by sequence model
Member: Glucose-1-phosphate adenylyltransferase, gene glgC (R02845), UniProt Q92M13, EC 2.7.7.27
  alpha-D-glucose 1-phosphate + ATP + H(+) = ADP-alpha-D-glucose + diphosphate [RHEA:12120]
  Evidence for the pathway: by sequence model

Pathway: glycogen biosynthesis (glycan biosynthesis) in Rhizobium meliloti (strain 1021) (Ensifer meliloti) (Sinorhizobium meliloti).
